MNXR195817: hydroquinone 1,2-dioxygenase

Reaction: cis,trans-4-hydroxymuconate semialdehyde (MNXM1368987) + H(+) (MNXM1) = hydroquinone (MNXM376) + O2 (MNXM735438)
Mass and charge balanced.
EC numbers: 1.13.11.66 (hydroquinone 1,2-dioxygenase)

The same reaction in each source database:
- KEGG R05246: Hydroquinone + Oxygen <=> cis,cis-4-Hydroxymuconic semialdehyde
- MetaCyc RXN-8740: hydroquinone + dioxygen => (2Z,4E)-4-hydroxy-6-oxohexa-2,4-dienoate + H+
